A compound

Properties
* Formula: C16H14F3N3OS
* Exact mass: 353.0810
* Mol weight: 353.36

This compound is SB 221284.
KEGG compound C11741

Cross-references
* PubChem: 13906
* ChEBI: 8978
* NIKKAJI: J893.645E
